Reaction: Pyruvate + H+ + NADPH <-> NADP+ + Lactate (SABIO-RK)

Arabidopsis thaliana: malate dehydrogenase (oxaloacetate-decarboxylating) (NADP+) (EC 1.1.1.40), NADP-ME1 (O82191). Source: Arabidopsis thaliana NADP-malic enzyme isoforms: high degree of identity but clearly distinct properties (PMID 18288573).
  Pyruvate + NADPH + H+ => Lactate + NADP+; recombinant; pH 5.5, 30 °C; concentration(NADPH) 0.0002 M, concentration(Pyruvate) 0.01 M, kcat 1 ± 0.2 s^-1
Arabidopsis thaliana: malate dehydrogenase (oxaloacetate-decarboxylating) (NADP+) (EC 1.1.1.40), NADP-ME4 (Q9CA83). Source: Arabidopsis thaliana NADP-malic enzyme isoforms: high degree of identity but clearly distinct properties (PMID 18288573).
  H+ + Pyruvate + NADPH => Lactate + NADP+; recombinant; pH 5.5, 30 °C; kcat 3.6 ± 1.6 s^-1, concentration(NADPH) 0.0002 M, concentration(Pyruvate) 0.01 M
Arabidopsis thaliana: malate dehydrogenase (oxaloacetate-decarboxylating) (NADP+) (EC 1.1.1.40), NADP-ME2 (Q9LYG3). Source: Arabidopsis thaliana NADP-malic enzyme isoforms: high degree of identity but clearly distinct properties (PMID 18288573).
  NADPH + Pyruvate + H+ => Lactate + NADP+; recombinant; pH 5.5, 30 °C; concentration(Pyruvate) 0.01 M, kcat 6.1 ± 1.3 s^-1, concentration(NADPH) 0.0002 M
Arabidopsis thaliana: malate dehydrogenase (oxaloacetate-decarboxylating) (NADP+) (EC 1.1.1.40), NADP-ME3 (Q9XGZ0). Source: Arabidopsis thaliana NADP-malic enzyme isoforms: high degree of identity but clearly distinct properties (PMID 18288573).
  Pyruvate + H+ + NADPH => NADP+ + Lactate; recombinant; pH 5.5, 30 °C; kcat 10 ± 2.4 s^-1, concentration(Pyruvate) 0.01 M, concentration(NADPH) 0.0002 M